Possible Homo sapiens genes, matched automatically to the figure's text: TRAF2, MYD88, TRAF3, REL, TRAF1

Caption: Regulation of signaling pathways by cIAP-mediated degradation of TRAF2 and/or TRAF3. In standing state, the cIAPs/TRAF2/3 E3-ubiquitin ligase complex controls the cellular content NIK (NF-κB-inducing kinase) by mediating K43-linked ubiquitination and proteasomal degradation. Stimulation of CD40-R (cluster of differentiation 40 receptor), BAFF-R (B-cell activating factor receptor), TNFR2 (tumor necrosis factor Receptor 2), FN14 (Fibroblast growth factor-inducible 14), or TLRs (toll-like receptors) promotes the recruitment of cIAPs/TRAFs complex to the receptor leading to the accumulation of NIK, phosphorylation of IKKα dimer, and activation of the non-canonical NF-κB pathway. In receptor-associated complex, TRAF2 can stimulate cIAPs via K63-linked ubiquitination. In turn, cIAPs catalyse the K48-linked polyubiquitination of TRAF3 and, in a lower level, TRAF2, causing their degradation and the formation of a secondary complex. Upon TLR stimulation, RIPK1/3 (receptor-interacting kinase 1/3) are also recruited to the receptor complex that can lead to the assembly of Ripoptosome and/or necrosome. Myd88: Myeloid differentiation primary response 88; TRIF: toll–interleukin 1 receptor domain-containing adaptor inducing IFN-β.
Paper: IAP-Mediated Protein Ubiquitination in Regulating Cell Signaling. Baptiste Dumétier, et al. Cells. 2020 May;9(5):1118. PMC7290580, Figure 3
Pathway figure: Signaling pathways by cIAP-mediated degradation of TRAF2 and/or TRAF3
